Organism: Homo sapiens
Source: DisGeNet, disease

Members (6):
CP, DRD2, HTR2A, OPRM1, PDYN, PPP1R1B

Category: Lingual-Facial-Buccal Dyskinesia